CYP2E1 Activation leads to Increase, Oxidative Stress
Key event relationship 3309, AOP-Wiki
Upstream event: CYP2E1 Activation
Downstream event: Increase, Oxidative Stress

Part of:
- CYP2E1 activation and formation of protein adducts leading to neurodegeneration (AOP 260)

Description:
CYP2E1 is part of the cytochrome P450 family and can participate in the metabolism of endogenous, small and hydrophobic compounds using an oxidation reaction. When CYP2E1 is activated it can induce ROS formation. Activation of CYP2E1 will also lead to an increased expression of the enzyme itself, which will ultimately increase the formation of ROS. CYP2E1 is expressed at various parts in the human brain, such as cortex, cerebellum, hippocampus, thalamus and stratum. Since the level of defence mechanism in the brain against ROS is lower than in other parts in the body oxidative stress is reached faster.

Weight of evidence:
The link between CYP2E1 activation and the formation of ROS, which ultimately leads to oxidative stress, was already made in the 90s. Hydroxyethyl free radicals where found in rat livers after the stimulation of CYP2E1, which eventually leads to liver damage. As already mentioned in the KE description, oxidative stress is defined as the moment when there is an imbalance between the ROS level and the defence mechanisms which leads to damage in the cell. Research done by Haorah et al. showed that CYP2E1 indeed produces ROS. ROS levels where measured in two different situations, neuron cells where induced with ethanol (inducer of CYP2E1) or neuron cells where induced with ethanol in combination with an inhibitor for CYP2E1. ROS levels in the neuron cells decreased significantly with the inhibitor for CYP2E1 when compared with the situation without the inhibitor for CYP2E1. Three other studies, using different cell types, showed that CYP2E1 KO mice resulted in an increased level of TBARS (marker for lipid peroxidation which is induced by ROS). Also in two of the three studies a higher level of GSH was detected in CYP2E1 KO mice, indicating a lower level of ROS since GSH is used as a defence mechanism against ROS. Furthermore recent research showed that CYP2E1 induction in granule neurons indeed results in ROS formation, but also that the inducement of CYP2E1 increased the expression of CYP2E1 itself. This was also shown in other studies, with the use of immunofluorescence detection techniques. Since activation of CYP2E1 also leads to a higher expression more ROS will be produced. This is also shown in the difference of CYP2E1 expression in alcoholics and non-drinkers, where the expression of CYP2E1 is far higher in alcoholic liver cells. Finally, oxidative stress is reached earlier in neuron cells because of the higher level of oxygen and the lower permeability of the blood vessels.

Uncertainties and inconsistencies:
Many studies are performed with ethanol, which is a well-known inducer of CYP2E1. But ethanol can also induce ROS formation by interfering in other biological pathways or inducing endoplasmic reticulum stress, which eventually can lead to neurotoxicity and neurodegeneration. On the other hand direct evidence is available with the studies described above that CYP2E1 induces ROS. Important studies performed are the WT/KO/KI mice and the detection of further CYP2E1 expression when CYP2E1 is activated.

References:
Upadhya, S. C., Tirumalai, P. S., Boyd, M. R., Mori, T. & Ravindranath, V. Cytochrome P4502E (CYP2E) in brain: constitutive expression, induction by ethanol and localization by fluorescence in situ hybridization. Arch. Biochem. Biophys. 373, 23–34 (2000).
Garciá-Suástegui, W. A. et al. The Role of CYP2E1 in the Drug Metabolism or Bioactivation in the Brain. Oxidative Medicine and Cellular Longevity 2017, (2017).
Haorah, J. et al. Mechanism of alcohol-induced oxidative stress and neuronal injury. Free Radic. Biol. Med. 45, 1542–1550 (2008).
Valencia-Olvera, A. C., Morán, J., Camacho-Carranza, R., Prospéro-García, O. & Espinosa-Aguirre, J. J. CYP2E1 induction leads to oxidative stress and cytotoxicity in glutathione-depleted cerebellar granule neurons. Toxicol. Vitr. 28, 1206–1214 (2014).
Luo, J. Autophagy and ethanol neurotoxicity. Autophagy 10, 2099–2108 (2014).
Yang, L. & Cederbaum, A. CYP2E1, oxidative stress and MAPK signaling pathway in alcoholic liver disease. Curr. Top. Toxicol. 7, (2011).
Lakshman, M. R. et al. CYP2E1, Oxidative Stress, Post-translational Modifications and Lipid Metabolism. Subcell. Biochem. 67, 199–233 (2013).
Jimenez-Lopez, J. M. & Cederbaum, A. I. CYP2E1-dependent oxidative stress and toxicity: role in ethanol-induced liver injury. Expert Opin. Drug Metab. Toxicol. 1, 671–685 (2005).
Gonzalez, F. J. Role of cytochromes P450 in chemical toxicity and oxidative stress: Studies with CYP2E1. Mutation Research - Fundamental and Molecular Mechanisms of Mutagenesis 569, 101–110 (2005).
Albano, E. et al. Role of cytochrome P4502E1-dependent formation of hydroxyethyl free radical in the development of liver damage in rats intragastrically fed with ethanol. Hepatology 23, 155–163 (1996).
Albano, E. Alcohol, oxidative stress and free radical damage. Proc. Nutr. Soc. 65, 278–290 (2006).
Wu, D., Wang, X., Zhou, R., Yang, L. & Cederbaum, A. I. Alcohol steatosis and cytotoxicity: The role of cytochrome P4502E1 and autophagy. Free Radic. Biol. Med. 53, 1346–1357 (2012).
Cederbaum, A. I. Role of CYP2E1 in ethanol-induced oxidant stress, fatty liver and hepatotoxicity. Dig. Dis. 28, 802–811 (2010).
Lu, Y., Wu, D., Wang, X., Ward, S. C. & Cederbaum, A. I. Chronic alcohol-induced liver injury and oxidant stress are decreased in cytochrome P4502E1 knockout mice and restored in humanized cytochrome P4502E1 knock-in mice. Free Radic. Biol. Med. 49, 1406–1416 (2010).
Oneta, C. M. et al. Dynamics of cytochrome P4502E1 activity in man: induction by ethanol and disappearance during withdrawal phase. J. Hepatol. 36, 47–52 (2002).
Lieber, C. S. CYP2E1: From ASH to NASH. Hepatology Research 28, 1–11 (2004).
Emerit, J., Edeas, M. & Bricaire, F. Neurodegenerative diseases and oxidative stress. Biomedicine and Pharmacotherapy 58, 39–46 (2004).
Pereira, R. B., Andrade, P. B. & Valentão, P. A Comprehensive View of the Neurotoxicity Mechanisms of Cocaine and Ethanol. Neurotoxicity Research 28, 253–267 (2015).
Yang, F. & Luo, J. Endoplasmic reticulum stress and ethanol neurotoxicity. Biomolecules 5, 2538–2553 (2015).